MNXR117228: reaction in the MetaNetX namespace

Reaction: 24-methylenecycloartanol + 2 a reduced b-type cytochrome + O2 = 4alpha-hydroxymethyl,4beta,14alpha-dimethyl-9beta,19-cyclo-5alpha-ergost-24(24(1))-en-3beta-ol + 2 an oxidized b-type cytochrome + H2O
Not balanced or not checked.
Compounds:
- 24-methylenecycloartanol (MNXM1108276; chebi:1307), C31H52O, charge 0, SMILES C=C(CC[C@@H](C)[C@H]1CC[C@@]2(C)[C@@H]3CC[C@H]4C(C)(C)[C@@H](O)CC[C@@]45C[C@@]35CC[C@]12C)C(C)C
- a reduced b-type cytochrome (MNXM726611; metacycM:Cytochromes-B-Reduced), C34H30FeN4O4*, charge -2, SMILES [*][Fe-2]123N4C5=CC6=[N+]1C(=CC1=C(C=C)C(C)=C(C=C7C(C)=C(CCC(=O)[O-])C(=[N+]72)C=C4C(CCC(=O)[O-])=C5C)N13)C(C)=C6C=C
- O2 (MNXM735438; chebi:15379), O2, charge 0, SMILES O=O
- 4alpha-hydroxymethyl,4beta,14alpha-dimethyl-9beta,19-cyclo-5alpha-ergost-24(24(1))-en-3beta-ol (MNXM726088; chebi:142917), C31H52O2, charge 0, SMILES C=C(CC[C@@H](C)[C@H]1CC[C@@]2(C)[C@@H]3CC[C@H]4[C@](C)(CO)[C@@H](O)CC[C@@]45C[C@@]35CC[C@]12C)C(C)C
- an oxidized b-type cytochrome (MNXM726594; metacycM:Cytochromes-B-Oxidized), C34H30FeN4O4*, charge -1, SMILES [*][Fe-]123N4C5=CC6=[N+]1C(=CC1=C(C=C)C(C)=C(C=C7C(C)=C(CCC(=O)[O-])C(=[N+]72)C=C4C(CCC(=O)[O-])=C5C)N13)C(C)=C6C=C
- H2O (WATER; mnx:WATER), H2O, charge 0, SMILES [H]O[H]

The same reaction in each source database:
- MetaCyc RXN-11926: 24-methylenecycloartanol + 2 a ferrocytochrome b5 + dioxygen + 2 H+ => 4alpha-hydroxymethyl,4beta,14alpha-dimethyl-9beta,19-cyclo-5alpha-ergost-24(241)-en-3beta-ol + 2 a ferricytochrome b5 + H2O
